SynGO synapse annotation of Plcb4
Organism: Mus musculus
Type: Gene Ontology causal activity model
Rationale: The authors use an antibody specific for PLC B4 in immunoelectron microscopy studies. PLC B4 was detected at the edges of the post-synaptic density in both pre-embedding (Figure 5) and post-embedding (7) studies. In line with a localization to the PSD, in subcellular fractionation, PLC-B4 was detected in the PSD fraction that is also enriched in mGluR1a and GluRa3. The antibody against PLC B4 is verified by western blot against PLC B4 knockout (Figure 1).. Experimental description: Adult C57BL mice at 2-3 months of age were used in the present study, with the exception of ICR mice for immunoprecipitation.

Annotated activities:
1. activity of Plcb4 [cell fractionation, electron microscopy, immunodetection assay, qualitative western immunoblotting: PMID 15579147]
   occurs in: postsynaptic density (part of cerebellum) [PMID 15579147]

Gene products: Plcb4